Curated chemical-gene interactions, Comparative Toxicogenomics Database
Organism: Rattus norvegicus

The compound binds to protein:
- Drd2, Drd3 (PMID 10700011)

Interactions in context:
- the compound inhibits the reaction [3,4,4a,10b-tetrahydro-4-propyl-2H,5H-(1)benzopyrano(4,3-b)-1,4-oxazin-9-ol results in increased expression of FOS mRNA] (PMID 10700011)
- the compound inhibits the reaction [7-hydroxy-2-N,N-dipropylaminotetralin results in increased expression of FOS mRNA] (PMID 10700011)

Compound: 7-(N,N-dipropylamino)-5,6,7,8-tetrahydronaphtho(2,3-b)dihydro-2,3-furan (MeSH C090812)
